Possible Homo sapiens genes, matched automatically to the figure's text: APC, CTNNB1, GSK3B, LRP6, LRP5

Caption: Schematic diagram of Wnt/β-catenin signaling pathway in inactivated, activated and deactivated states. In the quiescent Wnt/β-catenin-dependent pathway (Wnt Off), β-catenin undergoes continuous ubiquitination in the absence of Wnt protein by the destruction complex. In this state, Wnt target genes are suppressed by Groucho and TCF/LEF transcription factors. Upon Wnt binding to FZD receptors and the co-receptor Lrp5/6 and formed a ligand-receptor complex called the “signalosome,” which further recruit the intracellular Dvl and components of the destruction complex to the cell membrane (Wnt On). This would prohibit the formation of destruction complex and thus prevents the degradation of β-catenin and allowing its nuclear translocation. β-catenin would subsequently bind with TCF/LEF transcription factors to inhibit their DNA binding. Wnt target genes, such as Axin2 and Nkd1, are disinhibited to transcript. Some extracellular molecules could inhibit the formation of signalosome. For example, DKKs can competitively bind to LRP6, while sFRPs can directly bind to Wnt proteins and reduce the activity of signal transduction.
Paper: Activation of Wnt/Beta-Catenin Signaling Pathway as a Promising Therapeutic Candidate for Cerebral Ischemia/Reperfusion Injury. Zhizhun Mo, et al. Front Pharmacol. 2022;13:914537. PMC9163667, F2
Pathway figure: Activation of Wnt/Beta-Catenin Signaling Pathway as a Promising Therapeutic Candidate for Cerebral Ischemia/Reperfusion Injury
